SQLE (Homo sapiens): relations recorded in Comparative Toxicogenomics Database
Gene-to-gene relations here were derived automatically, often by joining two papers through a shared chemical. They need not mean that one gene acts on the other.

SQLE has its expression controlled by AHR [PMID 22234961]; INS [PMID 28628672]; NAT10 [PMID 35877022]; NOG [PMID 27188386].
SQLE has its state changed by MARCHF6 [PMID 30545937].
SQLE is affected by (-)-epigallocatechin 3-gallate [PMID 22079256, 32512070]; 1,1,1-Trichloro-2-(o-chlorophenyl)-2-(p-chlorophenyl)ethane [PMID 19371625]; 2,2',4,4'-Tetrabromodiphenyl ether [PMID 31173147]; 2-methylcholine [PMID 21179406]; 22-Hydroxycholesterol [PMID 19426978]; 3-isobutyl-1-methyl-7H-xanthine [PMID 28628672]; 4,4'-sulfonyldiphenol [PMID 28628672, 31945527]; 5-fluorouracil [PMID 15205334]; 8-Br-cAMP [PMID 22079614]; Archazolid B [PMID 25218289]; Arsenic Trioxide [PMID 27829220]; CGP 52608 [PMID 28238834]; Copper [PMID 20971185]; EC 1.1.1.34/EC 1.1.1.88 (hydroxymethylglutaryl-CoA reductase) inhibitor [PMID 30545937]; Flavonoids analog [PMID 37167442]; N(alpha)-methyl-L-tryptophan [PMID 31054353]; N-methyl-N'-nitro-N-nitrosoguanidine [PMID 12634122]; N-nitrosodimethylamine [PMID 17547211]; Resveratrol [PMID 19371625, 23557933]; Yessotoxin [PMID 30679557]; acrylamide [PMID 32763439]; aflatoxin B1 [PMID 19770486, 21641981, 27153756]; all-trans-retinoic acid [PMID 33167477]; antimony(0) [PMID 17547211]; aristolochic acid A [PMID 33212167].
SQLE is affected by avobenzone [PMID 31016361]; azaspiracid [PMID 28939011]; azathioprine [PMID 22623647]; benzo[a]pyrene [PMID 21632981, 22228805, 27901495]; beta-naphthoflavone [PMID 22234961]; bisphenol A [PMID 19371625, 21932408, 25047013, 25168180, 25181051, 25270620 and 10 more]; cadmium sulfate [PMID 18654764]; caffeine [PMID 11793227, 20864626]; calcitriol [PMID 16002434]; chloropicrin [PMID 26352163, 28476498]; chlorpyrifos [PMID 25424538]; cholesterol [PMID 30545937]; cisplatin [PMID 27594783]; cobalt dichloride [PMID 18654764, 19320972]; copper(II) chloride [PMID 34921933]; copper(II) sulfate [PMID 12860252, 19549813]; cyclosporin A [PMID 19770486, 20106945, 25562108, 32253466]; dexamethasone [PMID 21356098, 25047013, 28628672]; diethylstilbestrol [PMID 36621641]; dipotassium bis[mu-tartrato(4-)]diantimonate(2-) trihydrate [PMID 17547211]; dorsomorphin [PMID 27188386]; doxorubicin [PMID 15205334, 29803840]; entinostat [PMID 27188386]; epoxiconazole [PMID 34182286]; ethanol [PMID 29432896].
SQLE is affected by ethyl methanesulfonate [PMID 23649840]; fingolimod hydrochloride [PMID 24356939]; fluoxetine [PMID 37386098]; formaldehyde [PMID 20655997, 23649840]; genistein [PMID 19371625, 32186404]; hydrogen peroxide [PMID 18032389]; indometacin [PMID 28628672]; isoflavones [PMID 16365062]; isoquercitrin [PMID 18032389]; lead(II) chloride [PMID 18654764]; leflunomide [PMID 19751817, 28988120]; linalool [PMID 24752549]; mercury dibromide [PMID 26272509, 27188386]; methyl methanesulfonate [PMID 23649840]; methylarsonous acid [PMID 23487506, 24625837]; methylparaben [PMID 31745603]; mono(2-ethylhexyl) phthalate [PMID 23118965]; nickel dichloride [PMID 17312168]; ozone [PMID 35430440]; p-chloromercuribenzoic acid [PMID 26272509, 27188386]; paracetamol [PMID 11793227, 29067470, 32479839, 33387578]; perfluorononanoic acid [PMID 32588087]; perfluorooctane-1-sulfonic acid [PMID 19162173, 32253466, 36864359]; perfluorooctanoic acid [PMID 17560707, 17681415, 19162173, 19429403, 23978341, 25868421 and 3 more]; phenylmercury acetate [PMID 26272509, 27188386].
SQLE is affected by phenylpropanolamine [PMID 27756839]; potassium chromate [PMID 22079256]; propanil [PMID 24356939]; quercetin [PMID 21632981]; sunitinib [PMID 31533062]; tebuconazole [PMID 30458266]; tert-butyl hydroperoxide [PMID 15336504]; thapsigargin [PMID 22378314]; thimerosal [PMID 27188386]; thioacetamide [PMID 11793227]; torkinib [PMID 30679557]; trichostatin A [PMID 28542535]; troglitazone [PMID 25572481]; tunicamycin [PMID 22378314, 29453283]; valproic acid [PMID 17963808, 19101580, 23179753, 25979313, 27188386, 28001369]; vorinostat [PMID 27188386]; zearalenone [PMID 19371625, 25424538]; zoledronic acid [PMID 18325729, 20977926, 24714768].
SQLE is in a complex with RORA.